# coronin-1B/1C/6
KEGG ortholog K13886
Symbol: CORO1B_1C_6

Functional classification:
- KEGG Orthology (KO) > Brite Hierarchies > Protein families: signaling and cellular processes > Cytoskeleton proteins
- Cytoskeleton proteins > Eukaryotic cytoskeleton proteins > Actin filaments / Microfilaments > Actin-binding proteins > Cross-linking proteins

Genes in model organisms:
- Homo sapiens (human): CORO1C, CORO1B, CORO6
- Mus musculus (house mouse): Coro6, Coro1b, Coro1c
- Drosophila melanogaster (fruit fly): coro
- Caenorhabditis elegans (nematode): cor-1
- Saccharomyces cerevisiae (budding yeast): CRN1
- Rattus norvegicus (rat): Coro6, Coro1b, Coro1c
- Danio rerio (zebrafish): coro1ca, coro6, coro1b
- Schizosaccharomyces pombe (fission yeast): crn1

References:
- Cai L et al. Phosphorylation of coronin 1B by protein kinase C regulates interaction with Arp2/3 and cell motility. J Biol Chem 280:31913-23 (2005) doi:10.1074/jbc.M504146200
- Xavier CP et al. Structural and functional diversity of novel coronin 1C (CRN2) isoforms in muscle. J Mol Biol 393:287-99 (2009) doi:10.1016/j.jmb.2009.07.079
- Chen Y et al. Coronin 6 regulates acetylcholine receptor clustering through modulating receptor anchorage to actin cytoskeleton. J Neurosci 34:2413-21 (2014) doi:10.1523/JNEUROSCI.3226-13.2014
